Endometrial squamous metaplasia, Increase leads to Increased, adenosquamous carcinomas of endometrium
Key event relationship 3610, AOP-Wiki
Upstream event: Endometrial squamous metaplasia, Increase
Downstream event: Increased, adenosquamous carcinomas of endometrium

Taxa (evidence): Homo sapiens (low), mammals
Life stages: Adult (high)
Sex: Female (high)

Part of:
- Early-life estrogen receptor agonism leading to endometrial adenosquamous carcinoma via promotion of sine oculis homeobox 1 progenitor cells (AOP 167)

Description:
Metaplastic squamous epithelium provides the substrate that, once dysplastic/malignant, forms the squamous component of adenosquamous carcinoma. An increase in the incidence of squamous metaplasia leads to conditions necessary for one aspect of adenosquamous carcinomas of the endometrium.
Diagnosing adenosquamous carcinoma can be challenging because each of the components (adenocarcinoma and squamous cell carcinoma) have distinct histological features. Tumors may also be poorly differentiated generally which makes morphological identification difficult.
Subjectivity and interobserver variability aside, benign, atypical, and malignant metaplasia can all share cellular features like nuclear enlargement, hyperchomasia, and increased mitotic activity which makes it difficult to determine cancerous/non-cancerous tissue make-up.
Finally, there is a lack of reliable biomarkers to definitively distinguish benign from premalignant and malignant activity.

Evidence collection:
This Key Event Relationship was part of an Environmental Protection Agency effort to develop AOPs that establish scientifically supported causal linkages between alternative endpoints measured using new approach methodologies (NAMs) and guideline apical endpoints measured in Tier 1 and Tier 2 test guidelines (U.S. EPA, 2024) employed by the Endocrine Disruptor Screening Program (EDSP). A series of key events that represent significant, measurable, milestones connecting molecular initiation to apical endpoints indicative of adversity were identified based on scientific review articles and empirical studies. Additionally, scientific evidence supporting the causal relationships between each pair of key events was assembled and evaluated. The present effort focused primarily on empirical studies with laboratory rodents and other mammals.

Biological plausibility:
Adenosquamous carcinoma is a malignant tumor with glandular (adenocarcinoma) and squamous carcinoma components. The presence of squamous metaplasia in the endometrium suggests that progenitor cell(s) may be undergoing squamous differentiation and thus may be predisposed to developing the squamous component of an adenosquamous carcinoma when malignant transformation occurs.
In a proliferative environment, metaplastic foci have a higher probability to accumulate genetic mutations that predispose them to malignant transformation.
Although not formally observed, there also exists the possibility of progressive metaplasia whereby cells undergo changes beginning with benign squamous metaplasia before progressing or giving rise to atypical squamous metaplasia and finally to squamous carcinoma.

Empirical evidence:
Current data show coincidence of squamous metaplasia and adenosquamous carcinoma rather than a causative association. The diagnosis of adenosquamous carcinoma, which requires histological findings of adenocarcinoma and squamous cell carcinoma on the same lesion, definitionally limits the ability of a single precursor event to lead to the adverse outcome on its own.
Examples of this coincidental data are largely clinical studies in humans looking at endometrial carcinomas:
- Haqqani and Fox 1976
- Abeler & Kjørstad 1992
- Pekin et al., 2001
- Kaku et al., 1992
One study, Zidi et al., 2003, potentially supports the idea of a sequential change beginning with squamous metaplasia and progressing to carcinoma in the human model. This progression differs from the KER here in that it speaks to the malignancy of a single component of adenosquamous carcinoma.

Taxonomic applicability:
Taxonomic Applicability
The evidence presented here derive from human females. The taxonomic applicability could plausibly be extended to other mammals expressing squamous metaplasia and having and endometrium.
Lifestage Applicability
The lifestage applicability is relevent to adulthood when adenosquamous carcinomas develop and are measured.
Sex Applicability
The sex applicability is limited to females as a consequence of the measurement occuring on endometrial tissue.

References:
Abeler, V. M., & Kjørstad, K. E. (1992). Endometrial adenocarcinoma with squamdus cell differentiation. Cancer, 69(2), 488-495.
Haqqani, M. T., & Fox, H. (1976). Adenosquamous carcinoma of the endometrium. Journal of clinical pathology, 29(11), 959-966.
Kaku, T., Tsukamoto, N., Tsuruchi, N., Sugihara, K., Kamura, T., & Nakano, H. (1992). Endometrial metaplasia associated with endometrial carcinoma. Obstetrics & Gynecology, 80(5), 812-816.
Pekin, T., Yildizhan, B., Eren, F., Pekin, O., & Yildizhan, R. (2001). Adenocarcinoma, adenoacanthoma, and mixed adenosquamous carcinoma of the endometrium.
Zidi, Y. S. H., Bouraoui, S., Atallah, K., Kchir, N., & Haouet, S. (2003). Primary in situ squamous cell carcinoma of the endometrium, with extensive squamous metaplasia and dysplasia. Gynecologic oncology, 88(3), 444-446.